Automatic matches of the figure's words to Homo sapiens gene names (unchecked): RPS15, AKT2, EIF4G1, ELAVL1, EPO, MIR890, MMP2, PRKCZ, PROC, ERP29, MMP3, MMP14, MMP1, PPP1CA, PPP2CA

Caption: A signaling network was constructed by IPA core analysis from the MetS-FL miR trio, the eleven common miR targets of MetS-FL miRs, ZO1, and OCLN. Using Pathway Designer (IPA), miR-890 and miR-190 were added to the network based on present data () and literature [].
Paper: Colon Epithelial MicroRNA Network in Fatty Liver. Paule V. Joseph, et al. Can J Gastroenterol Hepatol. 2018;2018:8246103. PMC6174781, F4
Pathway figure: Colon Epithelial MicroRNA Network in Fatty Liver
